A compound

Properties:
  Formula: C18H31OR

Reactions:
  this compound + 2 Ferrocytochrome b5 + Oxygen + 2 H+ <=> Pinolenoyl-[glycerolipid] + 2 Ferricytochrome b5 + 2 H2O (R11644, EC 1.14.19.12)
  this compound + 2 Ferrocytochrome b5 + Oxygen + 2 H+ <=> alpha-Linolenoyl-[glycerolipid] + 2 Ferricytochrome b5 + 2 H2O (R12416, EC 1.14.19.25)
  this compound + 2 Ferrocytochrome b5 + Oxygen + 2 H+ <=> gamma-Linolenoyl-[glycerolipid] + 2 Ferricytochrome b5 + 2 H2O (R13059, EC 1.14.19.47)

This compound is Linoleoyl-[glycerolipid].
KEGG compound C21529
Also called: (9Z,12Z)-Octadeca-9,12-dienoyl-[glycerolipid]

Comment:
  Generic compound in reaction hierarchy

Cross-references:
  PubChem: 336445167
